MNXR175604: reduced flavodoxin:dinitrogen oxidoreductase (ATP-hydrolysing)

Reaction: 6 Oxidized-flavodoxins + ADP + 2 NH4(+) + phosphate = 6 Reduced-flavodoxins + ATP + N2 + H2O
Not balanced or not checked.
Compounds:
- Oxidized-flavodoxins (MNXM1105930; seedM:cpd27758)
- ADP (MNXM40333; chebi:456216), C10H12N5O10P2, charge -3, SMILES NC1=NC=NC2=C1N=CN2[C@@H]1O[C@H](COP(=O)([O-])OP(=O)([O-])[O-])[C@@H](O)[C@H]1O
- NH4(+) (MNXM729302; chebi:28938), H4N, charge 1, SMILES [H][N+]([H])([H])[H]
- phosphate (MNXM9; chebi:43474), HO4P, charge -2, SMILES [H]OP(=O)([O-])[O-]
- Reduced-flavodoxins (MNXM1107626; seedM:cpd28083)
- ATP (MNXM3; chebi:30616), C10H12N5O13P3, charge -4, SMILES NC1=NC=NC2=C1N=CN2[C@@H]1O[C@H](COP(=O)([O-])OP(=O)([O-])OP(=O)([O-])[O-])[C@@H](O)[C@H]1O
- N2 (MNXM51036; chebi:17997), N2, charge 0, SMILES N#N
- H2O (WATER; mnx:WATER), H2O, charge 0, SMILES [H]O[H]
EC numbers: 1.19.6.1 (nitrogenase (flavodoxin))

The same reaction in each source database:
- ModelSEED rxn20288 (reduced flavodoxin:dinitrogen oxidoreductase (ATP-hydrolysing); NITROGENASE-FLAVODOXIN-RXN.c; nitrogenase (flavodoxin)): H2O + ATP + 7 H+ + N2 + 6 Reduced-flavodoxins = ADP + Phosphate + 2 NH3 + 6 Oxidized-flavodoxins
